Regulon: BglR regulon
Organism: Listeria monocytogenes EGD-e
Source: RegPrecise 3
Regulator type: Transcription factor
Regulation mode: repressor
Size: 6 genes in 2 operons
Method: comparative genomics reconstruction; positions are relative to the first gene's start codon
Biological process: Beta-glucosides utilization
Effector: Beta-glucoside
Regulator family: LacI
Regulator locus tag: lmo1727
Regulog: BglR - Listeriaceae

Regulated operons:
- bglX-cbpA-bglR. Site: TCATAGAAACGTTTCGACAA at -289 (score 6.7). Genes: bglX (lmo1729): Beta-glucosidase (EC 3.2.1.21); cbpA (lmo1728): Cellobiose phosphorylase (EC 2.4.1.-); bglR (lmo1727): Transcriptional regulator for beta-glucoside utilization, LacI family.
- bglA-bglB-bglC. Site: TTGTCGAAACGTTTCTATGA at -158 (score 6.7). Genes: bglA (lmo1730): Predicted beta-glucoside ABC transport system, sugar-binding protein; bglB (lmo1731): Predicted beta-glucoside ABC transport system, permease protein 1; bglC (lmo1732): Predicted beta-glucoside ABC transport system, permease protein 2.
